RSAD1 (Homo sapiens): relations recorded in Comparative Toxicogenomics Database
Gene-to-gene relations here were derived automatically, often by joining two papers through a shared chemical. They need not mean that one gene acts on the other.

RSAD1 has its expression controlled by PPARA [PMID 19710929].
RSAD1 is affected by N(alpha)-methyl-L-tryptophan [PMID 31054353]; Selenium [PMID 19244175]; Vitamin E [PMID 19244175]; acrylamide [PMID 32763439]; benzo[a]pyrene [PMID 27901495]; cisplatin [PMID 27392435, 27594783]; cobalt dichloride [PMID 19376846]; copper(II) sulfate [PMID 19549813]; cyclosporin A [PMID 27989131]; doxorubicin [PMID 29803840]; menadione [PMID 20044591]; methotrexate [PMID 17400583]; methyl methanesulfonate [PMID 23649840]; methylparaben [PMID 31745603]; paracetamol [PMID 21420995, 25704631]; pirinixic acid [PMID 19710929]; quercetin [PMID 21632981]; rotenone [PMID 29955902]; silicon dioxide [PMID 22300531]; trichostatin A [PMID 24935251]; valproic acid [PMID 25979313, 29154799].